Pathway figure: Evaluation of Adverse Effects of Resorbable Hyaluronic Acid Fillers: Determination of Macrophage Responses
Paper: Evaluation of Adverse Effects of Resorbable Hyaluronic Acid Fillers: Determination of Macrophage Responses. Wim H. De Jong, et al. Int J Mol Sci. 2022 Jul;23(13):7275. PMC9266407, F4
Candidate Mus musculus genes, from OCR of the figure and alias matching: cy, ap, Atm, Coc, Coch

Caption: Visualization of the gene expression changes for M0 macrophages derived from THP-1 cells exposed to Perfectha® filler extracts on the cell cycle pathway. Cells were exposed for 24 h to extracts of the various HA fillers. At 24 h, the cells were harvested and RNA isolated for cDNA preparation and microarray gene analysis.
